RHEA:25763: (2R,3S)-3-methylmalate + NAD(+) = 3-carboxy-2-oxobutanoate + NADH + H(+)

Left side:
- (2R,3S)-3-methylmalate [D-erythro-3-methylmalate(2−)]: CHEBI:58511; formula C5H6O5, charge -2; SMILES C[C@H](C(=O)[O-])[C@@H](O)C(=O)[O-]
- NAD(+) [NAD(1−)]: CHEBI:57540; formula C21H26N7O14P2, charge -1; SMILES NC(=O)c1ccc[n+]([C@@H]2O[C@H](COP(=O)([O-])OP(=O)([O-])OC[C@H]3O[C@@H](n4cnc5c(N)ncnc54)[C@H](O)[C@@H]3O)[C@@H](O)[C@H]2O)c1
Right side:
- 3-carboxy-2-oxobutanoate [2-methyl-3-oxosuccinate(2−)]: CHEBI:58851; formula C5H4O5, charge -2; SMILES CC(C(=O)[O-])C(=O)C(=O)[O-]
- NADH [NADH(2−)]: CHEBI:57945; formula C21H27N7O14P2, charge -2; SMILES NC(=O)C1=CN([C@@H]2O[C@H](COP(=O)([O-])OP(=O)([O-])OC[C@H]3O[C@@H](n4cnc5c(N)ncnc54)[C@H](O)[C@@H]3O)[C@@H](O)[C@H]2O)C=CC1
- H(+) [hydron]: CHEBI:15378; formula H, charge 1; SMILES [H+]
Reaction SMILES (left to right): C[C@H](C(=O)[O-])[C@@H](O)C(=O)[O-].NC(=O)C1=CC=C[N+]([C@@H]2O[C@H](COP(=O)([O-])OP(=O)([O-])OC[C@H]3O[C@@H](N4C=NC5=C4N=CN=C5N)[C@H](O)[C@@H]3O)[C@@H](O)[C@H]2O)=C1>>CC(C(=O)[O-])C(=O)C(=O)[O-].NC(=O)C1=CN([C@@H]2O[C@H](COP(=O)([O-])OP(=O)([O-])OC[C@H]3O[C@@H](N4C=NC5=C4N=CN=C5N)[C@H](O)[C@@H]3O)[C@@H](O)[C@H]2O)C=CC1.[H+]
Status: approved, chemically balanced.
Comment: RHEA:25763 part of RHEA:32715

Literature: PMID:17449626
